# Dersimelagon (USAN/INN)
KEGG drug D12147

Properties:
* Formula: C36H45F4N3O5
* Exact mass: 675.3295
* Mol weight: 675.75

Efficacy:
* Melanocortin 1 receptor agonist

Targets:
* MC1R

Pathways of the targets:
* Neuroactive ligand-receptor interaction (hsa04080)
* Melanogenesis (hsa04916)

Classification:
* Target-based classification of drugs > G Protein-coupled receptors > Rhodopsin family > Melanocortin > MC1R

Comment:
* Prevention of phototoxicity in adults and adolescents with Erythropoietic protoporphyria (EPP) and X-linked protoporphyria (XLP)
* Chemical structure group: DG03164

Cross-references:
* CAS: 1835256-48-8
* PubChem: 497620560
